A compound

## Properties
- Formula: C16H23NO2
- Exact mass: 261.1729
- Mol weight: 261.36

The compound described above: Acrifoline
KEGG compound C09850

## Cross-references
- CAS: 664-24-4
- PubChem: 12037
- KNApSAcK: C00001930
- NIKKAJI: J104.956I
